Fem1a (MGI:MGI:1335089)
GO-CAM causal activity model. Organism: Mus musculus.

Annotated activities:
- Fem1a acts causally upstream of or within negative regulation of inflammatory response [genetic interaction: PMID 18270204]
- Fem1a acts causally upstream of or within negative regulation of MAP kinase activity [direct assay: PMID 18270204]
- Fem1a has transcription factor binding [sequence orthology: GO_REF:0000008]